Hyperplasia
Organism: Homo sapiens
Source: DisGeNet, disease

Members (27):
AKT1, BRD4, CCND1, COL2A1, GLP1R, HIF1A, HMOX1, HSPB1, IL13, IL9, KCNK1, KDM1A, LDLR, LEP, MAPK6, MAT1A, MMP9, MYCN, NFE2L2, OGG1, PIK3CA, PRG4, PTGS2, RLN3, TCF7L2, TGFB1, ZFP36